MNXR97104: Diacylglycerol kinase (18:1(9Z)/16:1(9Z))

Reaction: 1,2-Diacyl-sn-glycerol (1-(9Z)-octadecenoyl,2-(9Z)-hexadecenoyl, 18:1(9Z)/16:1(9Z)) + ATP = 1-(9Z)-octadecenoyl,2-(9Z)-hexadecenoyl-sn-glycerol 3-phosphate + ADP
Not balanced or not checked.
Compounds:
- 1,2-Diacyl-sn-glycerol (1-(9Z)-octadecenoyl,2-(9Z)-hexadecenoyl, 18:1(9Z)/16:1(9Z)) (MNXM147343; biggM:12dgr1819Z1619Z)
- ATP (MNXM3; chebi:30616), C10H12N5O13P3, charge -4, SMILES NC1=NC=NC2=C1N=CN2[C@@H]1O[C@H](COP(=O)([O-])OP(=O)([O-])OP(=O)([O-])[O-])[C@@H](O)[C@H]1O
- 1-(9Z)-octadecenoyl,2-(9Z)-hexadecenoyl-sn-glycerol 3-phosphate (MNXM147356; biggM:pa1819Z1619Z)
- ADP (MNXM40333; chebi:456216), C10H12N5O10P2, charge -3, SMILES NC1=NC=NC2=C1N=CN2[C@@H]1O[C@H](COP(=O)([O-])OP(=O)([O-])[O-])[C@@H](O)[C@H]1O

The same reaction in each source database:
- BiGG DAGK1819Z1619Zh (Diacylglycerol kinase (18:1(9Z)/16:1(9Z))): ADP C10H12N5O10P2 + H+ + 1-(9Z)-octadecenoyl,2-(9Z)-hexadecenoyl-sn-glycerol 3-phosphate = 1,2-Diacyl-sn-glycerol (1-(9Z)-octadecenoyl,2-(9Z)-hexadecenoyl, 18:1(9Z)/16:1(9Z)) + ATP C10H12N5O13P3
- BiGG DAGK_OLE_HDE (Diacylglycerol kinase(18:1(9Z)/16:1(9Z))): ADP C10H12N5O10P2 + H+ + 1-(9Z)-octadecenoyl,2-(9Z)-hexadecenoyl-sn-glycerol 3-phosphate = ATP C10H12N5O13P3 + 1,2-Diacyl-sn-glycerol (1-(9Z)-octadecenoyl,2-(9Z)-hexadecenoyl, 18:1(9Z)/16:1(9Z))
- ModelSEED rxn34887 (diacylglycerol kinase (18:1(9Z)/16:1(9Z)); R_DAGK1819Z1619Zh): ATP + 1,2-Diacyl-sn-glycerol (1-(9Z)-octadecenoyl,2-(9Z)-hexadecenoyl, 18:1(9Z)/16:1(9Z)) = ADP + H+ + 1-(9Z)-octadecenoyl,2-(9Z)-hexadecenoyl-sn-glycerol 3-phosphate
